Acetic Acid
Mus musculus, Comparative Toxicogenomics Database, MeSH D019342

Acetic Acid results in decreased expression of protein:
- Actc1, Afp, Cd9, Cdh5, Col1a1, Col2a1, Dnmt3b, Gata4, Gata6, Gfap, Hbb-b2, Hba-x, Iapp, Ifitm2, Ins2, Pdx1, Isl1, Krt1, Lama1, Lamb1, Lifr, Mnx1, Myf5, Myod1, Nanog, Nppa, Nr5a2, Olig2, Pecam1, Pou5f1, Sema3a, Sox17, Sst, Sycp3, Syp, Tat, Tfcp2l1, Th, Xist (PMID 21296659)
- Il5 (PMID 16806339)

Acetic Acid results in increased expression of protein:
- Brix1, Crabp2, Cripto, Eomes, Eras, Fgf4, Fgf5, Gapdh, Gbx2, Gcm1, Ifitm1, Il6st, Lefty2, Lin28a, Neurod1, Nog, Nr6a1, Podxl, Wt1, Zfp42 (PMID 21296659)
- Il6, Pla2g2a, Ptgs2, Tlr4, Tnf, Traf6 (PMID 33002459)
- Il1b, Il33 (PMID 33171134)
- Mpo, Rela (PMID 26102009)
- Ighg1 (PMID 16806339)

Acetic Acid affects the expression of protein:
- Actb, Cd34, Cdx2, Ddx4, Des, Eef1a1, Foxa2, Gabrb3, Gdf3, Kit, Lefty1, Nodal, Pax6, T, Tert, Utf1 (PMID 21296659)

Acetic Acid results in increased activity of protein:
- Xdh (PMID 3677084)

Interactions in context:
- CRHR1 gene mutant form results in increased susceptibility to Acetic Acid (PMID 28434951)
- hesperidin methylchalcone inhibits the reaction [Acetic Acid results in increased expression of IL1B protein] (PMID 33171134)
- hesperidin methylchalcone inhibits the reaction [Acetic Acid results in increased expression of IL33 protein] (PMID 33171134)
- Acetic Acid results in increased expression of and results in increased secretion of IL6 protein (PMID 26102009)
- cavidine inhibits the reaction [Acetic Acid results in increased expression of and results in increased secretion of IL6 protein] (PMID 26102009)
- hesperidin methylchalcone inhibits the reaction [Acetic Acid results in increased expression of IL6 protein] (PMID 33171134)
- Melitten inhibits the reaction [Acetic Acid results in increased expression of IL6 protein] (PMID 33002459)
- Sulfasalazine inhibits the reaction [Acetic Acid results in increased expression of and results in increased secretion of IL6 protein] (PMID 26102009)
- cavidine inhibits the reaction [Acetic Acid results in increased expression of MPO protein] (PMID 26102009)
- Sulfasalazine inhibits the reaction [Acetic Acid results in increased expression of MPO protein] (PMID 26102009)
- Melitten inhibits the reaction [Acetic Acid results in increased expression of PLA2G2A protein] (PMID 33002459)
- Melitten inhibits the reaction [Acetic Acid results in increased expression of PTGS2 protein] (PMID 33002459)
- PTGS2 protein affects the susceptibility to Acetic Acid (PMID 16674937)
- Acetic Acid affects the expression of and affects the phosphorylation of RELA protein (PMID 33171134)
- cavidine inhibits the reaction [Acetic Acid results in increased expression of RELA protein] (PMID 26102009)
- hesperidin methylchalcone inhibits the reaction [Acetic Acid affects the expression of and affects the phosphorylation of RELA protein] (PMID 33171134)
- Sulfasalazine inhibits the reaction [Acetic Acid results in increased expression of RELA protein] (PMID 26102009)
- Melitten inhibits the reaction [Acetic Acid results in increased expression of TLR4 protein] (PMID 33002459)
- Acetic Acid results in increased expression of and results in increased secretion of TNF protein (PMID 26102009)
- cavidine inhibits the reaction [Acetic Acid results in increased expression of and results in increased secretion of TNF protein] (PMID 26102009)
- hesperidin methylchalcone inhibits the reaction [Acetic Acid results in increased expression of TNF protein] (PMID 33171134)
- Melitten inhibits the reaction [Acetic Acid results in increased expression of TNF protein] (PMID 33002459)
- Sulfasalazine inhibits the reaction [Acetic Acid results in increased expression of and results in increased secretion of TNF protein] (PMID 26102009)
- Melitten inhibits the reaction [Acetic Acid results in increased expression of TRAF6 protein] (PMID 33002459)

Effects on cell and tissue processes:
- [Ethanol affects acetate metabolic process] which results in increased abundance of Acetic Acid, in Serum (PMID 39988212)
- 5-amino-2-ethoxy-N-(3-trifluoromethylphenyl)benzamide inhibits the reaction [Acetic Acid results in increased behavioral response to acetic acid induced pain] (PMID 21372527)
- Acetic Acid results in increased behavioral response to acetic acid induced pain (PMID 21372527, 25154594, 28193520)
- Acetic Acid results in increased behavioral response to acetic acid induced pain, in Body Regions (PMID 27277137)
- Acetic Acid results in increased behavioral response to acetic acid induced pain, in Peritoneal Cavity (PMID 19679411)
- Cannabinol inhibits the reaction [Acetic Acid results in increased behavioral response to acetic acid induced pain], in Peritoneal Cavity (PMID 19679411)
- delta8-tetrahydrocannabivarin inhibits the reaction [Acetic Acid results in increased behavioral response to acetic acid induced pain], in Peritoneal Cavity (PMID 19679411)
- Dronabinol inhibits the reaction [Acetic Acid results in increased behavioral response to acetic acid induced pain], in Peritoneal Cavity (PMID 19679411)
- geraniol inhibits the reaction [Acetic Acid results in increased behavioral response to acetic acid induced pain], in Body Regions (PMID 27277137)
- govaniadine inhibits the reaction [Acetic Acid results in increased behavioral response to acetic acid induced pain] (PMID 25154594)
- Indomethacin inhibits the reaction [Acetic Acid results in increased behavioral response to acetic acid induced pain] (PMID 21372527)
- Rimonabant inhibits the reaction [Cannabinol inhibits the reaction [Acetic Acid results in increased behavioral response to acetic acid induced pain]], in Peritoneal Cavity (PMID 19679411)
- Rimonabant inhibits the reaction [Dronabinol inhibits the reaction [Acetic Acid results in increased behavioral response to acetic acid induced pain]], in Peritoneal Cavity (PMID 19679411)
- Acetic Acid results in increased behavioral response to pain (PMID 38458354)
- Vincristine inhibits the reaction [Acetic Acid results in increased behavioral response to pain] (PMID 38458354)
- [Arsenic affects fatty acid metabolic process] which results in increased abundance of Acetic Acid, in Feces (PMID 39317010)
- Acetic Acid affects glutathione metabolic process, in Colon (PMID 26102009, 33002459, 33171134)
- [Acetic Acid affects glutathione metabolic process] which results in decreased abundance of Glutathione, in Colon (PMID 26102009, 33002459, 33171134)
- cavidine inhibits the reaction [Acetic Acid affects glutathione metabolic process], in Colon (PMID 26102009)
- cavidine inhibits the reaction [[Acetic Acid affects glutathione metabolic process] which results in decreased abundance of Glutathione], in Colon (PMID 26102009)
- hesperidin methylchalcone inhibits the reaction [[Acetic Acid affects glutathione metabolic process] which results in decreased abundance of Glutathione], in Colon (PMID 33171134)
- Melitten inhibits the reaction [[Acetic Acid affects glutathione metabolic process] which results in decreased abundance of Glutathione], in Colon (PMID 33002459)
- Sulfasalazine inhibits the reaction [Acetic Acid affects glutathione metabolic process], in Colon (PMID 26102009)
- Sulfasalazine inhibits the reaction [[Acetic Acid affects glutathione metabolic process] which results in decreased abundance of Glutathione], in Colon (PMID 26102009)
- Acetic Acid results in increased leukocyte migration involved in inflammatory response, in Colon (PMID 33002459)
- Melitten inhibits the reaction [Acetic Acid results in increased leukocyte migration involved in inflammatory response], in Colon (PMID 33002459)
- Acetic Acid results in increased lipid oxidation, in Colon (PMID 26102009, 33002459)
- [Acetic Acid results in increased lipid oxidation] which results in increased abundance of Malondialdehyde, in Colon (PMID 26102009, 33002459)
- cavidine inhibits the reaction [Acetic Acid results in increased lipid oxidation], in Colon (PMID 26102009)
- cavidine inhibits the reaction [[Acetic Acid results in increased lipid oxidation] which results in increased abundance of Malondialdehyde], in Colon (PMID 26102009)
- Melitten inhibits the reaction [[Acetic Acid results in increased lipid oxidation] which results in increased abundance of Malondialdehyde], in Colon (PMID 33002459)
- Sulfasalazine inhibits the reaction [Acetic Acid results in increased lipid oxidation], in Colon (PMID 26102009)
- Sulfasalazine inhibits the reaction [[Acetic Acid results in increased lipid oxidation] which results in increased abundance of Malondialdehyde], in Colon (PMID 26102009)
- Acetic Acid results in increased neutrophil migration, in Colon (PMID 33171134)
- hesperidin methylchalcone inhibits the reaction [Acetic Acid results in increased neutrophil migration], in Colon (PMID 33171134)
- Acetic Acid results in decreased positive regulation of superoxide dismutase activity, in Colon (PMID 26102009)
- cavidine inhibits the reaction [Acetic Acid results in decreased positive regulation of superoxide dismutase activity], in Colon (PMID 26102009)
- Sulfasalazine inhibits the reaction [Acetic Acid results in decreased positive regulation of superoxide dismutase activity], in Colon (PMID 26102009)
- Acetic Acid affects prostaglandin metabolic process, in Colon (PMID 33002459)
- [Acetic Acid affects prostaglandin metabolic process] which results in increased abundance of Dinoprostone, in Colon (PMID 33002459)
- Melitten inhibits the reaction [[Acetic Acid affects prostaglandin metabolic process] which results in increased abundance of Dinoprostone], in Colon (PMID 33002459)
- [perfluorooctane sulfonic acid affects regulation of glucose metabolic process] which results in increased abundance of Acetic Acid, in Liver (PMID 31926186)
- [cyanoginosin LR affects regulation of metabolic process] which results in increased abundance of Acetic Acid, in Liver (PMID 26984711)
- fructooligosaccharide inhibits the reaction [[Sodium Glutamate affects short-chain fatty acid biosynthetic process] which results in decreased abundance of Acetic Acid], in Feces (PMID 32103741)
- [Sodium Glutamate affects short-chain fatty acid biosynthetic process] which results in decreased abundance of Acetic Acid, in Feces (PMID 32103741)
- [[Arsenic Trioxide results in increased abundance of arsenite] which affects short-chain fatty acid metabolic process] which results in decreased abundance of Acetic Acid, in Feces (PMID 36791901)
- [Dextran Sulfate results in decreased short-chain fatty acid metabolic process] which results in decreased abundance of Acetic Acid, in Cecum (PMID 37385329)
- [[Dronabinol co-treated with enterotoxin B, staphylococcal] affects short-chain fatty acid metabolic process] which affects the abundance of Acetic Acid, in Colon (PMID 32754917)
- [[Hypoxanthine co-treated with potassium oxonate] results in increased short-chain fatty acid metabolic process] which results in decreased abundance of Acetic Acid, in Feces (PMID 39222901)
- [lactucin affects short-chain fatty acid metabolic process] which results in increased abundance of Acetic Acid, in Intestines (PMID 39164375)
- [Mercury affects short-chain fatty acid metabolic process] which results in decreased abundance of Acetic Acid, in Feces (PMID 37137463)
- [Methylmercury Compounds affects short-chain fatty acid metabolic process] which results in decreased abundance of Acetic Acid, in Feces (PMID 37137463)
- [Radon affects short-chain fatty acid metabolic process] which results in decreased abundance of Acetic Acid, in Stomach (PMID 36738820)
- salinomycin inhibits the reaction [[[Hypoxanthine co-treated with potassium oxonate] results in increased short-chain fatty acid metabolic process] which results in decreased abundance of Acetic Acid], in Feces (PMID 39222901)
- triclocarban affects the reaction [[Dextran Sulfate results in decreased short-chain fatty acid metabolic process] which results in decreased abundance of Acetic Acid], in Cecum (PMID 37385329)
- Acetic Acid results in decreased superoxide dismutase activity, in Colon (PMID 33002459)
- Melitten inhibits the reaction [Acetic Acid results in decreased superoxide dismutase activity], in Colon (PMID 33002459)
